Introduction to DOK2 and its Potential Role in Cancer
Introduction to DOK2 and its Potential Role in Cancer. Pei SUN, et al. Physiol Res. 2021 Oct;70(5):671-685. PMC8820521, F2

Potential role of DOK2 in tumorigenesis. DOK2 is regulated by multiple factors such as EGF, PDGF, etc., which then regulate the Ras/PI3K signaling pathway causing abnormal cell proliferation and migration, ultimately leading to tumorigenesis.

Candidate Homo sapiens genes, from OCR of the figure and alias matching: CSK, SRC, EGF, EGFR, DOK2, MTOR
